Relations of Homo sapiens ERV3-2 in Comparative Toxicogenomics Database, through Pathway Commons
Pathway Commons computed the links between genes from records about chemicals. Many just mean that two genes share a chemical or a treatment in the cited papers.

ERV3-2 has its expression controlled by IFNA1 [PMID 20370541]; IFNA13 [PMID 20370541].
ERV3-2 is affected by (-)-demecolcine [PMID 23649840]; 2,3,7,8-tetrachlorodibenzodioxine [PMID 17101203]; Copper [PMID 20971185]; amphotericin B [PMID 28534445]; benzo[a]pyrene [PMID 26238291]; formaldehyde [PMID 23649840]; hydrogen peroxide [PMID 18951874]; nickel atom [PMID 24768652]; sodium dodecyl sulfate [PMID 31734321]; zidovudine [PMID 20370541].